# 5-Valerolactone
KEGG compound C02240
Also called: delta-Valerolactone; gamma-Valerolactone

[Properties]
* Formula: C5H8O2
* Exact mass: 100.0524
* Mol weight: 100.12

[Reactions]
* Cyclopentanone + Oxygen + NADPH + H+ <=> 5-Valerolactone + NADP+ + H2O (R02554, EC 1.14.13.16)
* 5-Valerolactone + H2O <=> 5-Hydroxypentanoate (R10980, EC 3.1.1.-)

[Cross-references]
* CAS: 542-28-9
* PubChem: 5303
* ChEBI: 16545
* NIKKAJI: J6.398C
